Phylloquinone biosynthesis in Trichodesmium erythraeum (strain IMS101)

Class: Cofactor biosynthesis

Member: 1,4-dihydroxy-2-naphthoyl-CoA hydrolase, gene Tery_4064, UniProt Q10XE8, EC 3.1.2.28
  1,4-dihydroxy-2-naphthoyl-CoA + H2O = 1,4-dihydroxy-2-naphthoate + CoA + H(+) [RHEA:26309]
  Function: Catalyzes the hydrolysis of 1,4-dihydroxy-2-naphthoyl-CoA (DHNA-CoA) to 1,4-dihydroxy-2-naphthoate (DHNA), a reaction involved in phylloquinone (vitamin K1) biosynthesis.
  Evidence for the pathway: by sequence model
Member: 2-succinyl-5-enolpyruvyl-6-hydroxy-3-cyclohexene-1-carboxylate synthase, gene menD (Tery_4077), UniProt Q10XD8, EC 2.2.1.9
  isochorismate + 2-oxoglutarate + H(+) = 5-enolpyruvoyl-6-hydroxy-2-succinyl-cyclohex-3-ene-1-carboxylate + CO2 [RHEA:25593]
  Cofactors: Mg(2+), Mn(2+), thiamine diphosphate
  Function: Catalyzes the thiamine diphosphate-dependent decarboxylation of 2-oxoglutarate and the subsequent addition of the resulting succinic semialdehyde-thiamine pyrophosphate anion to isochorismate to yield 2-succinyl-5-enolpyruvyl-6-hydroxy-3-cyclohexene-1-carboxylate (SEPHCHC).
  Evidence for the pathway: by sequence model
